Pefloxacin
Homo sapiens, Comparative Toxicogenomics Database, MeSH D015366

Pefloxacin metabolite results in increased expression of protein:
- BAX (PMID 29275239)

Pefloxacin metabolite results in decreased expression of protein:
- BCL2 (PMID 29275239)

Pefloxacin metabolite results in increased secretion of protein:
- CYCS (PMID 29275239)

Pefloxacin binds to protein:
- KCNH2 (PMID 34058295)

Interactions in context:
- Pefloxacin metabolite results in decreased cleavage of and results in increased expression of CASP3 protein (PMID 29275239)

Effects on cell and tissue processes:
- Pefloxacin metabolite results in increased apoptotic process, in HaCaT Cells (PMID 29275239)
- Pefloxacin metabolite results in increased negative regulation of cell cycle G2/M phase transition, in HaCaT Cells (PMID 29275239)
- Pefloxacin metabolite results in increased negative regulation of mitochondrial membrane potential, in HaCaT Cells (PMID 29275239)
- Acetylcysteine inhibits the reaction [Pefloxacin metabolite results in increased reactive oxygen species biosynthetic process], in HaCaT Cells (PMID 29275239)
- Pefloxacin metabolite results in increased reactive oxygen species biosynthetic process, in HaCaT Cells (PMID 29275239)
